(Gal)2 (GlcNAc)5 (LFuc)2 (Man)3
KEGG glycan G11986

[Properties]
- Mass: 2137
- Composition: (Gal)2 (GlcNAc)5 (LFuc)2 (Man)3

[Cross-references]
- CCSD
- GlyTouCan: G13672YG
- JCGGDB: JCGG-STR015781
